MNXR148540: NAD+:peptide-diphthamide N-(ADP-D-ribosyl)transferase

Reaction: H(+) (MNXM1) + Peptide diphthamide (MNXM736859) + NAD(+) (MNXM8) = nicotinamide (MNXM216) + Peptide N-(ADP-D-ribosyl)diphthamide (MNXM737376)
Mass and charge balanced.
Compounds:
- H(+) (MNXM1; mnx:PROTON), H, charge 1, SMILES [H+]
- Peptide diphthamide (MNXM736859; keggC:C02872), C14H23N6O3*2, charge 1, SMILES [*]NC(=O)[C@H](CC1=CNC(CC[C@@H](C(N)=O)[N+](C)(C)C)=N1)NC([*])=O
- NAD(+) (MNXM8; chebi:57540), C21H26N7O14P2, charge -1, SMILES NC(=O)C1=CC=C[N+]([C@@H]2O[C@H](COP(=O)([O-])OP(=O)([O-])OC[C@H]3O[C@@H](N4C=NC5=C4N=CN=C5N)[C@H](O)[C@@H]3O)[C@@H](O)[C@H]2O)=C1
- nicotinamide (MNXM216; chebi:17154), C6H6N2O, charge 0, SMILES NC(=O)C1=CC=CN=C1
- Peptide N-(ADP-D-ribosyl)diphthamide (MNXM737376; keggC:C04339), C29H44N11O16P2*2, charge 1, SMILES [*]NC(=O)[C@H](CC1=CN([C@H]2O[C@H](COP(=O)(O)OP(=O)(O)OC[C@H]3O[C@@H](N4C=NC5=C(N)N=CN=C54)[C@H](O)[C@@H]3O)[C@@H](O)[C@H]2O)C(CC[C@@H](C(N)=O)[N+](C)(C)C)=N1)NC([*])=O
EC numbers: 2.4.2.36 (NAD(+)--diphthamide ADP-ribosyltransferase)

The same reaction in each source database:
- KEGG R04074 (NAD+:peptide-diphthamide N-(ADP-D-ribosyl)transferase): NAD+ + Peptide diphthamide <=> Nicotinamide + Peptide N-(ADP-D-ribosyl)diphthamide
